Pathway: LPS core biosynthesis
Organism: Chlamydia trachomatis serovar L2 (strain ATCC VR-902B / DSM 19102 / 434/Bu)

Class: Bacterial outer membrane biogenesis

Member: 3-deoxy-D-manno-octulosonic acid transferase, gene waaA (CTL0460), UniProt B0B9V8, EC 2.4.99.12, 2.4.99.13, 2.4.99.14
  lipid IVA (E. coli) + CMP-3-deoxy-beta-D-manno-octulosonate = alpha-Kdo-(2->6)-lipid IVA (E. coli) + CMP + H(+) [RHEA:28066] PMID:10951204, PMID:1382060
  alpha-Kdo-(2->6)-lipid IVA (E. coli) + CMP-3-deoxy-beta-D-manno-octulosonate = alpha-Kdo-(2->4)-alpha-Kdo-(2->6)-lipid IVA (E. coli) + CMP + H(+) [RHEA:28062] PMID:10951204, PMID:1382060
  alpha-Kdo-(2->4)-alpha-Kdo-(2->6)-lipid IVA (E. coli) + CMP-3-deoxy-beta-D-manno-octulosonate = alpha-Kdo-(2->8)-alpha-Kdo-(2->4)-alpha-Kdo-(2->6)-lipid IVA (E. coli) + CMP + H(+) [RHEA:28154] PMID:10951204, PMID:1382060
  Location: Cell inner membrane; Single-pass membrane protein; Cytoplasmic side
